DETP (cpd04011) in ModelSEED biochemistry

formula C4H10O3PS, charge -1, mass 169.0; SMILES CCOP([O-])(=S)OCC; InChIKey PKUWKAXTAVNIJR-UHFFFAOYSA-M

Synonyms: Diethylthiophosphoric acid; diethylthiophosphate; diethylthiophosphoric acid

KEGG C06607; MetaCyc DIETHYLTHIOPHOSPHATE

Formed in:
- H2O + DNTP => H+ + PNP + DETP (rxn03721, EC 3.1.8.1)
- H2O + Aminoparathion => H+ + p-Aminophenol + DETP (rxn03781)
- H2O + Diazinon => H+ + DETP + 2-isopropyl-6-methylpyrimidin-4-ol (rxn59790)
- H2O + Chlorpyrifos => 2 H+ + DETP + 2,3,5-trichloro-6-hydroxypyridine (rxn60089)
- H2O + Coumaphos => H+ + DETP + chlorferone (rxn60553)
Consumed in:
- H2O + DETP => H+ + H2S + Diethylphosphoric acid (rxn03782)